MNXR205366: reaction in the MetaNetX namespace

Reaction: (13Z,16Z)-docosadienoyl-CoA (MNXM1104537) + NADP(+) (MNXM5) = Trans,Cis,Cis-2,13,16-Docasatrienoyl Coenzyme A (MNXM1560550) + H(+) (MNXM1) + NADPH (MNXM738702)
Mass and charge balanced.
Compounds:
- (13Z,16Z)-docosadienoyl-CoA (MNXM1104537; chebi:234412), C43H70N7O17P3S, charge -4, SMILES CCCCC/C=C\C/C=C\CCCCCCCCCCCC(=O)SCCNC(=O)CCNC(=O)[C@H](O)C(C)(C)COP(=O)([O-])OP(=O)([O-])OC[C@H]1O[C@@H](N2C=NC3=C2N=CN=C3N)[C@H](O)[C@@H]1OP(=O)([O-])[O-]
- NADP(+) (MNXM5; chebi:58349), C21H25N7O17P3, charge -3, SMILES NC(=O)C1=CC=C[N+]([C@@H]2O[C@H](COP(=O)([O-])OP(=O)([O-])OC[C@H]3O[C@@H](N4C=NC5=C4N=CN=C5N)[C@H](OP(=O)([O-])[O-])[C@@H]3O)[C@@H](O)[C@H]2O)=C1
- Trans,Cis,Cis-2,13,16-Docasatrienoyl Coenzyme A (MNXM1560550; vmhM:M03008), C43H68N7O17P3S, charge -4, SMILES CCCCCC=CCC=CCCCCCCCCCC=CC(=O)SCCN=C([O-])CCN=C([O-])C(O)C(C)(C)COP(=O)(O)OP(=O)(O)OCC1OC(N2C=NC3=C(N)N=CN=C32)C(O)C1OP(=O)([O-])[O-]
- H(+) (MNXM1; mnx:PROTON), H, charge 1, SMILES [H+]
- NADPH (MNXM738702; chebi:57783), C21H26N7O17P3, charge -4, SMILES NC(=O)C1=CN([C@@H]2O[C@H](COP(=O)([O-])OP(=O)([O-])OC[C@H]3O[C@@H](N4C=NC5=C4N=CN=C5N)[C@H](OP(=O)([O-])[O-])[C@@H]3O)[C@@H](O)[C@H]2O)C=CC1

The same reaction in each source database:
- VMH HMR_2436: h + Nicotinamide adenine dinucleotide phosphate - reduced + Trans,Cis,Cis-2,13,16-Docasatrienoyl Coenzyme A => Nicotinamide adenine dinucleotide phosphate + 13Z,16Z-Docosadienoyl Coenzyme A
